Organism: Burkholderia thailandensis (strain ATCC 700388 / DSM 13276 / CCUG 48851 / CIP 106301 / E264)

Member: D-alanine--D-alanine ligase, gene ddl (BTH_I1120), UniProt Q2SZI1, EC 6.3.2.4
  2 D-alanine + ATP = D-alanyl-D-alanine + ADP + phosphate + H(+) [RHEA:11224]
  Cofactors: Mg(2+), Mn(2+)
  Location: Cytoplasm
  Evidence for the pathway: by sequence model
Member: Probable peptidoglycan glycosyltransferase FtsW, gene ftsW (BTH_I1117), UniProt Q2SZI4, EC 2.4.99.28
  [GlcNAc-(1->4)-Mur2Ac(oyl-L-Ala-gamma-D-Glu-L-Lys-D-Ala-D-Ala)](n)-di-trans,octa-cis-undecaprenyl diphosphate + beta-D-GlcNAc-(1->4)-Mur2Ac(oyl-L-Ala-gamma-D-Glu-L-Lys-D-Ala-D-Ala)-di-trans,octa-cis-undecaprenyl diphosphate = [GlcNAc-(1->4)-Mur2Ac(oyl-L-Ala-gamma-D-Glu-L-Lys-D-Ala-D-Ala)](n+1)-di-trans,octa-cis-undecaprenyl diphosphate + di-trans,octa-cis-undecaprenyl diphosphate + H(+) [RHEA:23708]
  Location: Cell inner membrane; Multi-pass membrane protein
  Function: Peptidoglycan polymerase that is essential for cell division.
  Evidence for the pathway: by sequence model
Member: Phospho-N-acetylmuramoyl-pentapeptide-transferase, gene mraY (BTH_I1115), UniProt Q2SZI6, EC 2.7.8.13
  UDP-N-acetyl-alpha-D-muramoyl-L-alanyl-gamma-D-glutamyl-meso-2,6-diaminopimeloyl-D-alanyl-D-alanine + di-trans,octa-cis-undecaprenyl phosphate = di-trans,octa-cis-undecaprenyl diphospho-N-acetyl-alpha-D-muramoyl-L-alanyl-D-glutamyl-meso-2,6-diaminopimeloyl-D-alanyl-D-alanine + UMP [RHEA:28386]
  Cofactors: Mg(2+)
  Location: Cell inner membrane; Multi-pass membrane protein
  Evidence for the pathway: by sequence model
Member: Biosynthetic peptidoglycan transglycosylase, gene mtgA (BTH_I1172), UniProt Q2SZD0, EC 2.4.99.28
  [GlcNAc-(1->4)-Mur2Ac(oyl-L-Ala-gamma-D-Glu-L-Lys-D-Ala-D-Ala)](n)-di-trans,octa-cis-undecaprenyl diphosphate + beta-D-GlcNAc-(1->4)-Mur2Ac(oyl-L-Ala-gamma-D-Glu-L-Lys-D-Ala-D-Ala)-di-trans,octa-cis-undecaprenyl diphosphate = [GlcNAc-(1->4)-Mur2Ac(oyl-L-Ala-gamma-D-Glu-L-Lys-D-Ala-D-Ala)](n+1)-di-trans,octa-cis-undecaprenyl diphosphate + di-trans,octa-cis-undecaprenyl diphosphate + H(+) [RHEA:23708]
  Location: Cell inner membrane; Single-pass membrane protein
  Evidence for the pathway: by sequence model
Member: UDP-N-acetylenolpyruvoylglucosamine reductase, gene murB (BTH_I0731), UniProt Q2T0L2, EC 1.3.1.98
  UDP-N-acetyl-alpha-D-muramate + NADP(+) = UDP-N-acetyl-3-O-(1-carboxyvinyl)-alpha-D-glucosamine + NADPH + H(+) [RHEA:12248]
  Cofactors: FAD
  Location: Cytoplasm
  Evidence for the pathway: by sequence model
Member: UDP-N-acetylmuramate--L-alanine ligase, gene murC (BTH_I1119), UniProt Q2SZI2, EC 6.3.2.8
  UDP-N-acetyl-alpha-D-muramate + L-alanine + ATP = UDP-N-acetyl-alpha-D-muramoyl-L-alanine + ADP + phosphate + H(+) [RHEA:23372]
  Location: Cytoplasm
  Function: Cell wall formation.
  Evidence for the pathway: by sequence model
Member: UDP-N-acetylmuramoylalanine--D-glutamate ligase, gene murD (BTH_I1116), UniProt Q2SZI5, EC 6.3.2.9
  UDP-N-acetyl-alpha-D-muramoyl-L-alanine + D-glutamate + ATP = UDP-N-acetyl-alpha-D-muramoyl-L-alanyl-D-glutamate + ADP + phosphate + H(+) [RHEA:16429]
  Location: Cytoplasm
  Evidence for the pathway: by sequence model
Member: UDP-N-acetylglucosamine--N-acetylmuramyl-(pentapeptide) pyrophosphoryl-undecaprenol N-acetylglucosamine transferase, gene murG (BTH_I1118), UniProt Q2SZI3, EC 2.4.1.227
  di-trans,octa-cis-undecaprenyl diphospho-N-acetyl-alpha-D-muramoyl-L-alanyl-D-glutamyl-meso-2,6-diaminopimeloyl-D-alanyl-D-alanine + UDP-N-acetyl-alpha-D-glucosamine = di-trans,octa-cis-undecaprenyl diphospho-[N-acetyl-alpha-D-glucosaminyl-(1->4)]-N-acetyl-alpha-D-muramoyl-L-alanyl-D-glutamyl-meso-2,6-diaminopimeloyl-D-alanyl-D-alanine + UDP + H(+) [RHEA:31227]
  Location: Cell inner membrane; Peripheral membrane protein; Cytoplasmic side
  Function: Cell wall formation. Catalyzes the transfer of a GlcNAc subunit on undecaprenyl-pyrophosphoryl-MurNAc-pentapeptide (lipid intermediate I) to form undecaprenyl-pyrophosphoryl-MurNAc-(pentapeptide)GlcNAc (lipid intermediate II).
  Evidence for the pathway: by sequence model

Pathway: peptidoglycan biosynthesis (cell wall biogenesis) in Burkholderia thailandensis (strain ATCC 700388 / DSM 13276 / CCUG 48851 / CIP 106301 / E264).
